Candidate Homo sapiens genes, from OCR of the figure and alias matching: XPC, XPA, PCNA

Caption: The nucleotide excision repair (NER) pathway. Step 1: DNA damage recognition through two different ways: global genome (GG-NER) or transcription-coupled (TC-NER). Step 2: DNA unwinding. Step 3: DNA damage excision. Step 4: missing strand synthesis and ligation.
Paper: Xeroderma Pigmentosum: A Genetic Condition Skin Cancer Correlated—A Systematic Review. Tito Brambullo, et al. Biomed Res Int. 2022;2022:8549532. PMC9313971, F1
Pathway figure: Xeroderma Pigmentosum: A Genetic Condition Skin Cancer Correlated—A Systematic Review
